MNXR104254: Salmochelin S4 Fe III reduction Fe III unloading

Reaction: FMNH2 + 2 Salmochelin-S4-Fe-III = FMN + 2 Fe(2+) + 2 Salmochelin-S4
Not balanced or not checked.

The same reaction in each source database:
- BiGG SALCHS4FER2 (Salmochelin S4 Fe III reduction Fe III unloading): 2 Fe2+ mitochondria + FMN C17H19N4O9P + 2 H+ + 2 Salmochelin-S4 = Reduced FMN + 2 Salmochelin-S4-Fe-III
